Caption: Metabolism of sugars and 2,3-butanediol production by P. carbinolicus. The phosphotransferase system (right) consists of two enzymes (PtsI, PtsP) that take a phosphate (circled P) from phosphoenolpyruvate, a phosphocarrier protein (PtsH), two signal output proteins (PtsII A), and a tripartite transporter complex (PtsII BCD) that imports and phosphorylates sugars yet to be identified. Glycolysis of a sugar (e.g. glucose-6-phosphate) yields NADH, ATP and two phosphoenolpyruvate molecules, which can either bring in two sugar molecules or yield two ATP or enter a third pathway through phosphonopyruvate (bottom right). The oxidative pentose-phosphate pathway from glucose-6-phosphate to ribulose-5-phosphate (which is recycled into glycolytic intermediates) yields no ATP, but by making NADPH instead of NADH, it may facilitate production of hydrogen/formate. If pyruvate:ferredoxin/flavodoxin oxidoreductase does not function catabolically in P. carbinolicus (middle), there will be insufficient acetyl-CoA for ethanol production to dispose of NADH from glycolysis, and the only source of doubly reduced ferredoxin (Fd2e) for hydrogen/formate production will be the Rnf complex. Production of acetoin and 2,3-butanediol (left), which P. carbinolicus can degrade to acetyl-CoA later, disposes of half the NADH from glycolysis.
Paper: The genome of Pelobacter carbinolicus reveals surprising metabolic capabilities and physiological features. Muktak Aklujkar, et al. BMC Genomics. 2012;13:690-690. PMC3543383, F10
Pathway figure: Metabolism of sugars and 2,3-butanediol production by P
